# AP-5 complex subunit zeta-1
KEGG ortholog K19025
Symbol: AP5Z1, SPG48

Pathways:
- Lysosome (map04142)

Diseases:
- Hereditary spastic paraplegia (H00266)

Functional classification:
- KEGG Orthology (KO) > Brite Hierarchies > Protein families: genetic information processing > DNA repair and recombination proteins
- DNA repair and recombination proteins > Eukaryotic type > DSBR (double strand breaks repair) > HR (homologous recombination) > AP-5 complex

Genes in model organisms:
- Homo sapiens (human): AP5Z1
- Mus musculus (house mouse): Ap5z1
- Arabidopsis thaliana (thale cress): AT3G15160
- Rattus norvegicus (rat): Ap5z1
- Danio rerio (zebrafish): ap5z1
- Oryza sativa japonica (Japanese rice): 4337073

References:
- Slabicki M et al. A genome-scale DNA repair RNAi screen identifies SPG48 as a novel gene associated with hereditary spastic paraplegia. PLoS Biol 8:e1000408 (2010) doi:10.1371/journal.pbio.1000408
- Hirst J et al. The fifth adaptor protein complex. PLoS Biol 9:e1001170 (2011) doi:10.1371/journal.pbio.1001170
